Selenocysteinyl-tRNA(Sec) biosynthesis in Rickettsia bellii (strain OSU 85-389)

Class: Aminoacyl-tRNA biosynthesis

Sub-pathway: L-seryl-tRNA(Sec) from L-serine and tRNA(Sec)
Step 1 of 1: Serine--tRNA ligase, gene serS (A1I_07550), UniProt A8GY58, EC 6.1.1.11
  tRNA(Ser) + L-serine + ATP = L-seryl-tRNA(Ser) + AMP + diphosphate + H(+) [RHEA:12292]
  tRNA(Sec) + L-serine + ATP = L-seryl-tRNA(Sec) + AMP + diphosphate + H(+) [RHEA:42580]
  Location: Cytoplasm
  Evidence for the pathway: by sequence model
